Organism: Azoarcus olearius

Member: 2,3-dihydroxyphenylpropionate/2,3-dihydroxicinnamic acid 1,2-dioxygenase, gene mhpB (azo1975), UniProt A1K6Y7, EC 1.13.11.16
  3-(2,3-dihydroxyphenyl)propanoate + O2 = (2Z,4E)-2-hydroxy-6-oxonona-2,4-dienedioate + H(+) [RHEA:23840]
  (2E)-3-(2,3-dihydroxyphenyl)prop-2-enoate + O2 = (2Z,4E,7E)-2-hydroxy-6-oxonona-2,4,7-trienedioate + H(+) [RHEA:25054]
  Cofactors: Fe(2+)
  Function: Catalyzes the non-heme iron(II)-dependent oxidative cleavage of 2,3-dihydroxyphenylpropionic acid and 2,3-dihydroxicinnamic acid into 2-hydroxy-6-ketononadienedioate and 2-hydroxy-6-ketononatrienedioate, respectively.
  Evidence for the pathway: by sequence model

Pathway: 3-phenylpropanoate degradation (aromatic compound metabolism) in Azoarcus olearius.
